Urea Cycle (SMP0000059, PW000162)

Organism: Homo sapiens
Category: Metabolite Pathway / Metabolic

Summary
Urea, also known as carbamide, is a waste product made by a large variety of living organisms and is the main component of urine. Urea is created in the liver, through a string of reactions that are called the Urea Cycle. This cycle is also called the Ornithine Cycle, as well as the Krebs-Henseleit Cycle. There are some essential compounds required for the completion of this cycle, such as arginine, citrulline and ornithine. Arginine cleaves and creates urea and ornithine, and the reactions that follow see urea residue build up on ornithine, which recreates arginine and keeps the cycle going. Ornithine is transported to the mitochondrial matrix, and once there, ornithine carbamoyltransferase uses carbamoyl phosphate to create citrulline. After this, citrulline is transported to the cytosol. Once here, citrulline and aspartate team up to create argininosuccinic acid. After this, argininosuccinate lyase creates l-arginine. L-arginine finally uses arginase-1 to create ornithine again, which will be transported to the mitochondrial matrix and restart the urea cycle once more.

Steps
1. Transport: L-Glutamine [Extracellular Space] => L-Glutamine [Cytoplasm]; transporter: Neutral amino acid transporter B(0) (SLC1A5)
2. L-Glutamine + Water => L-Glutamic acid + Ammonia; enzyme: Glutaminase liver isoform, mitochondrial (GLS2); EC 3.5.1.2; in Mitochondrion
3. Transport: L-Aspartic acid [Mitochondrial Matrix] + L-Glutamic acid [Mitochondrial Intermembrane Space] => L-Aspartic acid [Mitochondrial Intermembrane Space] + L-Glutamic acid [Mitochondrial Matrix]; transporter: Calcium-binding mitochondrial carrier protein Aralar1 (SLC25A12)
4. Water + L-Glutamic acid + NAD => Ammonia + Oxoglutaric acid + NADH; enzyme: Glutamate dehydrogenase 1, mitochondrial (GLUD1); EC 1.4.1.3; in Mitochondrial Matrix
5. L-Alanine + Oxoglutaric acid <=> Pyruvic acid + L-Glutamic acid; enzyme: Alanine aminotransferase 1 (GPT); EC 2.6.1.2; in Mitochondrial Matrix
6. L-Aspartic acid + Oxoglutaric acid <=> Oxalacetic acid + L-Glutamic acid; enzyme: Aspartate aminotransferase, mitochondrial (GOT2); in Mitochondrial Matrix
7. Transport: L-Alanine [Extracellular Space] => L-Alanine [Cytoplasm]; transporter: Neutral amino acid transporter A (SLC1A4)
8. Water + Carbon dioxide + Ammonia + 2 Adenosine triphosphate => Phosphoric acid + Carbamoyl phosphate + 2 Adenosine diphosphate; enzyme: Carbamoyl-phosphate synthase [ammonia], mitochondrial (CPS1); EC 6.3.4.16; in Mitochondrial Matrix
9. Carbamoyl phosphate + Ornithine => Citrulline + Phosphate; enzyme: Ornithine carbamoyltransferase, mitochondrial (OTC); EC 2.1.3.3; in Mitochondrial Matrix
10. L-Aspartic acid + Citrulline + Adenosine triphosphate => Adenosine monophosphate + Argininosuccinic acid + Pyrophosphate; enzyme: Argininosuccinate synthase (ASS1); EC 6.3.4.5; in Cytoplasm
11. 2 Argininosuccinic acid => Fumaric acid + L-Arginine; enzyme: Argininosuccinate lyase (ASL); EC 4.3.2.1; in Cytoplasm
12. L-Arginine + Water => Ornithine + Urea; enzyme: Arginase-1 (ARG1); EC 3.5.3.1; in Cytoplasm
13. Transport: 0 Citrulline [Mitochondrial Matrix] + Ornithine [Cytoplasm] => 0 Citrulline [Cytoplasm] + Ornithine [Mitochondrial Matrix]; transporter: Mitochondrial ornithine transporter 1 (SLC25A15)

Linked pathways
Glutamate Metabolism (SMP0000072) via L-Glutamine, Oxoglutaric acid, L-Glutamic acid; D-Arginine and D-Ornithine Metabolism (SMP0000036) via L-Arginine, Ornithine; Histidine Metabolism (SMP0000044) via L-Glutamic acid; Pyrimidine Metabolism (SMP0000046) via L-Glutamine; Alanine Metabolism (SMP0000055) via L-Alanine, Oxoglutaric acid, L-Glutamic acid; Purine Metabolism (SMP0000050) via Ammonia; Citric Acid Cycle (SMP0000057) via Fumaric acid; Aspartate Metabolism (SMP0000067) via L-Aspartic acid; Ammonia Recycling (SMP0000009) via L-Glutamine, Ammonia, L-Glutamic acid; Malate-Aspartate Shuttle (SMP0000129) via Oxoglutaric acid; Gluconeogenesis (SMP0000128) via Oxoglutaric acid; Glucose-Alanine Cycle (SMP0000127) via Oxoglutaric acid, Ammonia, Oxalacetic acid, L-Alanine, L-Glutamic acid; Arginine and Proline Metabolism (SMP0000020) via L-Arginine; Selenoamino Acid Metabolism (SMP0000029) via L-Alanine; Porphyrin Metabolism (SMP0000024) via L-Glutamic acid

Proteins
Aspartate aminotransferase, mitochondrial (GOT2, P00505); Arginase-1 (ARG1, P05089); Carbamoyl-phosphate synthase [ammonia], mitochondrial (CPS1, P31327); Neutral amino acid transporter B(0) (SLC1A5, Q15758); Argininosuccinate lyase (ASL, P04424); Alanine aminotransferase 1 (GPT, P24298); Argininosuccinate synthase (ASS1, P00966); Glutaminase liver isoform, mitochondrial (GLS2, Q9UI32); Mitochondrial ornithine transporter 1 (SLC25A15, Q9Y619); Ornithine carbamoyltransferase, mitochondrial (OTC, P00480); Glutamate dehydrogenase 1, mitochondrial (GLUD1, P00367); Neutral amino acid transporter A (SLC1A4, P43007); Calcium-binding mitochondrial carrier protein Aralar1 (SLC25A12, O75746)

Metabolites
Adenosine diphosphate; Adenosine monophosphate; Adenosine triphosphate; Ammonia; Argininosuccinic acid; Carbamoyl phosphate; Carbon dioxide; Citrulline; Fumaric acid; L-Alanine; L-Arginine; L-Aspartic acid; L-Glutamic acid; L-Glutamine; NAD; NADH; Ornithine; Oxalacetic acid; Oxoglutaric acid; Phosphate; Phosphoric acid; Pyrophosphate; Pyruvic acid; Urea; Water

References
PMID 8702519, PMID 10051606, PMID 10196349, PMID 7896285, PMID 26041762, PMID 8101838, PMID 9119391, PMID 1931970, PMID 15489334, PMID 10620514, PMID 12444921